# Uterine Neoplasms
Organism: Homo sapiens
Source: DisGeNet, disease

Members (9):
BAP1, CDKN1B, CSF3, HMGA1, HOXB9, INHBA, KRAS, PROM1, SMAD3